# gga-miR-1623

Organism: Gallus gallus
Source: miRTarBase
Content: experimentally tested microRNA to target interactions; genes are those of the organism named

Repressed targets with strong evidence (1):
- CTNNB1 (catenin beta 1): Immunohistochemistry, In situ hybridization, Luciferase reporter assay, qRT-PCR; PMID 24055276
